DesT DesT (desT, PA4890); also called yijC; desT

Organism: Pseudomonas aeruginosa PAO1
Location: Cytoplasmic
General function: negative regulation of fatty acid metabolic process
Specific function: DNA binding

Gene Ontology:
Function: DNA binding
Process: negative regulation of fatty acid metabolic process